Complex: SHOC2-NRAS-PPP1CA complex
Organism: Homo sapiens
Complex Portal accession: CPX-26354
Also called: SNP complex; KIAA0862-NRAS-PPP1CA complex
Assembly: Heterotrimer

Holophosphatase complex which dephosphorylates members of RAF family proteins, RAF1 (P04049), BRAF (P15056) and ARAF (P10398) at key inhibitory phosphorylation sites Ser-259, Ser-365 and Ser-214, respectively, while eliminating inhibitory phosphorylation on RAF family proteins to potentiate MAPK signalling. Functions as a key regulator of RTK-RAS signalling, a pathway which regulates cell proliferation and survival through the MAP kinase cascade. Mutations mapped to protein-protein interfaces in the complex impair complex formation and stabilization. Gain-of-function and loss-of-function mutations in SHOC2 are linked to driving RASopathy and RAS-driven cancers including colorectal cancers.

Properties: Tripartite molecular structure in which a crescent-shaped SHOC2 acts as a scaffolding component to bind PPP1CA and NRAS through its Leucine-rich repeat region, and SHOC2 further interacts with a cryptic RVxF binding pocket in the N-terminal disordered region of PPP1CA. Initial complex formation is mediated by SHOC2-PPP1CA interactions and is stabilized by binding of GTP-loaded NRAS. NRAS activation leads to membrane localization of the SNP complex and dephosphorylation of RAF family proteins. NRAS binds SHOC2 with lower affinity than MRAS (O14807), and while MRAS (O14807) can outcompete NRAS interactions with SHOC2, the interaction sites and dephosphorylation sites on RAF family members are remarkably conserved.

Gene Ontology: positive regulation of Ras protein signal transduction (GO:0046579); protein phosphatase type 1 complex (GO:0000164); protein serine/threonine phosphatase activity (GO:0004722)

Components:
1. manganese(2+) (CHEBI:29035), 2 copies
2. GTP(4-) (CHEBI:37565), 1 copy
3. NRAS (GTPase NRas, UniProt P01111), 1 copy
4. PPP1CA (Serine/threonine-protein phosphatase PP1-alpha catalytic subunit, UniProt P62136), 1 copy
5. SHOC2 (Leucine-rich repeat protein SHOC-2, UniProt Q9UQ13), 1 copy

Disease: RASopathy [EFO:1001502]: Developmental syndrome caused by germline mutations in genes that alter the RAS subfamily and mitogen-activated protein kinases that control signal transduction. Known rasopathies include Noonan syndrome, LEOPARD syndrome, Colstello syndrome, neurofibromatosis type 1 and autoimmune lymphoproliferative syndrome. RASopathy syndromes are characterized by congenital cardiac, skeletal, and cognitive deficits.; Cancer [MONDO:0004992]: A tumor composed of atypical neoplastic, often pleomorphic cells that invade other tissues. Malignant neoplasms often metastasize to distant anatomic sites and may recur after excision. The most common malignant neoplasms are carcinomas (adenocarcinomas or squamous cell carcinomas), Hodgkin and non-Hodgkin lymphomas, leukemias, melanomas, and sarcomas.
EC: 3.6.5.2, 3.1.3.16
Rhea reactions: RHEA:47004, RHEA:20629, RHEA:19669
Evidence: biological system reconstruction evidence based on paralogy evidence used in manual assertion (ECO:0005546)
References: PMID 35830882, PMID 35768504, PMID 35831509, PMID 36175670